Curated chemical-gene interactions, Comparative Toxicogenomics Database
Organism: Cavia porcellus

Effects on cell and tissue processes:
- the compound affects regulation of the force of heart contraction by chemical signal, in Cardiovascular System (PMID 24189130)

Compound: Nicorandil (MeSH D020108)
